DTTP biosynthesis in Caenorhabditis elegans

Class: Pyrimidine metabolism

Member: Thymidylate kinase, gene dtmk-1, UniProt Q22018, EC 2.7.4.9
  dTMP + ATP = dTDP + ADP [RHEA:13517]
